Drug: Corticorelin ovine triflutate (USAN)
KEGG drug D03592
Also called: Acthrel (TN)

[Properties]
Formula: C205H339N59O63S. (C2HF3O2)x
Type: Peptide
Sequence: SQEPPISLDL TFHLLREVLE MTKADQLAQQ AHSNRKLLDI A-NH2

[Efficacy]
Diagnostic aid (adrenocortical insufficiency, Cushing's syndrome), Corticotropin releasing hormone receptor agonist

[Targets]
CRHR

[Pathways of the targets]
Neuroactive ligand-receptor interaction (hsa04080)

[Classification]
Anatomical Therapeutic Chemical (ATC) classification > V VARIOUS > V04 DIAGNOSTIC AGENTS > V04C OTHER DIAGNOSTIC AGENTS > V04CD Tests for pituitary function > V04CD04 Corticorelin
Target-based classification of drugs > G Protein-coupled receptors > Secretin receptor family > Corticotropin-releasing hormone > CRHR

[Comment]
ATC code: V04CD04
Chemical structure group: DG01167
Product (DG01167): D03905<JP>

[Cross-references]
CAS: 121249-14-7
PubChem: 17397704
